Pathway figure: Crosstalk between NFKB signaling and other signaling pathways
Paper: NF-κB in biology and targeted therapy: new insights and translational implications. Qing Guo, et al. Signal Transduct Target Ther. 2024;9(NA). PMC10910037, F2
Possible Homo sapiens genes, matched automatically to the figure's text: CD79A, IL7R, LYN, SYK, TLR4, MYD88, APC, CTNNB1

Caption: The crosstalk between NF-κB signaling and other signaling pathways. (1) The activation of PI3K by BCR and IL-7R via the cIAP-IKK pathway results in the stimulation of NF-κB. Hepatitis B virus X protein induces aerobic glycolysis and produces lactate through the NF-κB/hexokinase 2 pathway, activating the PI3K/AKT signal; (2) NF-κB inhibits TNF-α-mediated JNK signaling; (3) The product of NF-κB signaling, IL-6, can activate STAT3. JAK-STAT3 can act as an upstream regulator of NF-κB, promoting NF-κB signal transduction, while STAT1 inhibits NF-κB-mediated tumor cell survival; (4) TAK1 promotes NF-κB transcriptional activity; (5) Wnt/β-catenin signaling activates NF-κB in the cytoplasm. Dvl inhibits NF-κB signaling in the nucleus; (6) Notch1 binds to NF-κB, promoting NF-κB transcriptional activity. APC adenomatosis polyposis coli protein, CK1α casein kinase 1 alpha, DAP12 DNAX-activating protein of 12 kDa, Dvl disheveled, EMT epithelial-mesenchymal transition, ERK extracellular regulated protein kinase, GSK3β glycogen synthase kinase 3 beta, IL interleukin, IL-7R interleukin 7 receptor, JAK Janus kinase 2, JNK c-Jun N-terminal kinase, LPS lipopolysaccharide, LYN LYN proto-oncogene, Src family tyrosine kinase, MEK mitogen-activated protein kinase, MyD88 MYD88 innate immune signal transduction adapter, NF-κB nuclear factor kappa B, NICD Notch intracellular domain, PI3K phosphatidylinositol 3-kinase, STAT signal transducer and activator of transcription, SYK spleen associated tyrosine kinase, TAK1 TGF-beta activated kinase 1, TBK TANK-binding kinase, TGF transforming growth factor, TLR toll-like receptor, TNF tumor necrosis factorα, TRIF toll-like receptor adapter molecule 1, TβR TGF-beta receptor, Wnt wingless-type MMTV integration site family
